Sites of PP2A activity within the network of ERK activation
Signalling by protein phosphatases and drug development: a systems-centred view. Lan K. Nguyen, et al. FEBS J. ;280(2):751-765. PMC3368988, F2

A schematic representation of sites of PP2A activity within the network of ERK activation. Ligand-mediated activation of receptor tyrosine kinases (RTK) at the plasma membrane leads to activation of the classical Ras/Raf/MEK kinase pathway leading to phosphorylation of ERK (pathway components shown in white, activating phosphorylations indicated with a black arrow). Individual heterotrimeric PP2A complexes (shown in grey) containing the catalytic subunit (PP2aC), scaffolding subunit (PR65) and differing regulatory subunits are spatially separated within the network based upon specific interaction between network components and each regulatory subunit. The activating de-phosphorylation of network components by PP2aC is indicated by a grey arrow and inhibitory de-phosphorylation by a blunt ended grey arrow.

Text mining of the figure suggests these Homo sapiens genes: SRC, RAF1, KSR1
Text mining of the figure suggests these Mus musculus genes: ras, Src, pr, Raf1, Ksr1
